Curated chemical-gene interactions, Comparative Toxicogenomics Database
Organism: Homo sapiens

Interactions in context:
- SLC2A1 mRNA affects the uptake of the compound (PMID 16595493)

Compound: Fluorodeoxyglucose F18 (MeSH D019788)
